ammonia
Type: small molecule
Organism: Homo sapiens
Identifier: CHEBI:16134

Curated causal relations that act on it:
ASPG (60 kDa lysophospholipase) up-regulates the quantity of ammonia (small molecule) by chemical modification.
  Evidence (PMID 24657844; Homo sapiens): Recently, we structurally and biochemically characterized the enzyme human L-asparaginase 3 (hASNase3), which possesses L-asparaginase activity and belongs to the N-terminal nucleophile superfamily of enzymes. l-Asparaginases (EC 3.5.1.1; l-asparagine amidohydrolase; l-ASNase2) are enzymes that primarily catalyze the conversion of l-asparagine (l-Asn) to l-aspartic acid (l-Asp) and ammonia, although some of them are able to also hydrolyze l-glutamine (l-Gln) to l-glutamic acid (l-Glu) and ammonia.